Pathway figure: RGS6 is an essential tumor suppressor that prevents bladder carcinogenesis by promoting p53 activation and DNMT1 downregulation
Paper: RGS6 is an essential tumor suppressor that prevents bladder carcinogenesis by promoting p53 activation and DNMT1 downregulation. Jianqi Yang, et al. Oncotarget. 2016 Oct 25;7(43):69159-69172. PMC5342467, F9
Text mining of the figure suggests these Homo sapiens genes: RGS6, DNMT1, DMAP1, ATM
Text mining of the figure suggests these Mus musculus genes: Rgs6, Dnmt1, Dmap1, Atm

Caption: RGS6 loss impairs the ATM/p53 pathway while promoting increased DNMT1 expression and silencing of RASSF1A (see text for details). The proper regulation of these pathways is critical for the inhibition of bladder cancer development and progression.
